Category: 22q11 Deletion Syndrome
Organism: Homo sapiens
Source: DisGeNet, disease

Members (10):
1. ARVCF, COMT, FGF8, GP1BB, HIRA, JMJD1C, RREB1, SEC24C, TBX1, UFD1